Curated chemical-gene interactions, Comparative Toxicogenomics Database
Organism: Rattus norvegicus

The compound results in increased expression of mRNA:
- Acot1, Akr1c14, Cbr1, Ccnd2, Col1a1, Col3a1, Cyb5a, Cyp3a9, Cyp51, Dnaja2, G6pd, Gapdh, Gpx3, Gsk3b, Gsta5, Gstm2, Hsd17b4, Hspd1, Il18, Jun, Kras, Me1, Mgst3, Ndufb6, Pcna, Ppia, Ptgs1, Rpa3, Stk39, Sult1b1, Sult1c2, Tfrc, Top2a, Vim (PMID 18299717)
- Bmp2, Cd36, Dusp4, Ets1, Fgfr2, Fosl1, Gucy2f, Hbegf, Igf1, Junb, Mmp2, Myc, Nos2, Nr4a1, Prkce, Prkcg, Ptgs2, Rabep2, S100a8, Taok1, Taok2, Vegfa (PMID 15104358)
- Ptger4 (PMID 10882227)

The compound results in decreased expression of mRNA:
- Col8a1, Fgb (PMID 15104358)

The compound results in increased expression of protein:
- Ptgs2 (PMID 15104358)
- Sod2 (PMID 22653900)

The compound results in increased expression of mRNA alternative form:
- Fgfr2 (PMID 15104358)

Interactions in context:
- the compound inhibits the reaction [Indomethacin results in increased activity of CASP3 protein] (PMID 16184425)
- the compound inhibits the reaction [Indomethacin results in increased activity of CASP9 protein] (PMID 16184425)
- the compound inhibits the reaction [Indomethacin results in increased expression of DHFR mRNA] (PMID 18299717)
- the compound inhibits the reaction [Indomethacin results in increased expression of DIO2 mRNA] (PMID 16184411)
- the compound inhibits the reaction [Indomethacin results in increased expression of FKBP1A mRNA] (PMID 18299717)
- the compound inhibits the reaction [Indomethacin results in increased expression of GADD45A mRNA] (PMID 16184411, 18299717)
- the compound inhibits the reaction [Indomethacin results in increased expression of GOSR1 mRNA] (PMID 16184411)
- the compound inhibits the reaction [Indomethacin results in increased expression of GPX3 mRNA] (PMID 18299717)
- the compound inhibits the reaction [Indomethacin results in increased activity of MPO protein] (PMID 11686837)
- the compound inhibits the reaction [Indomethacin results in increased expression of NFKBIA mRNA] (PMID 18299717)
- the compound inhibits the reaction [Indomethacin results in increased activity of NOS2 protein] (PMID 11686837)
- the compound inhibits the reaction [Indomethacin results in increased expression of PTGS1 mRNA] (PMID 18299717)
- the compound promotes the reaction [Aspirin results in increased expression of SOD2 protein] (PMID 22653900)
- the compound promotes the reaction [Diclofenac results in increased expression of SOD2 protein] (PMID 22653900)
- the compound promotes the reaction [Indomethacin results in increased expression of SOD2 protein] (PMID 22653900)
- the compound inhibits the reaction [Indomethacin results in increased expression of TGFB3 mRNA] (PMID 18299717)
- the compound inhibits the reaction [Indomethacin results in increased expression of WEE1 mRNA] (PMID 18299717)
- the compound inhibits the reaction [Indomethacin results in increased expression of ZEB1 mRNA] (PMID 16184411)

Effects on cell and tissue processes:
- the compound inhibits the reaction [Aspirin results in increased lipid catabolic process], in Stomach, Epithelial Cells, Cell Line (PMID 22653900)
- the compound inhibits the reaction [Aspirin results in increased lipid catabolic process], in Intestines, Epithelial Cells, Cell Line (PMID 22653900)
- the compound inhibits the reaction [Diclofenac results in increased lipid catabolic process], in Stomach, Epithelial Cells, Cell Line (PMID 22653900)
- the compound inhibits the reaction [Diclofenac results in increased lipid catabolic process], in Intestines, Epithelial Cells, Cell Line (PMID 22653900)
- the compound inhibits the reaction [Indomethacin results in increased lipid catabolic process], in Stomach, Epithelial Cells, Cell Line (PMID 22653900)
- the compound inhibits the reaction [Indomethacin results in increased lipid catabolic process], in Intestines, Epithelial Cells, Cell Line (PMID 22653900)
- the compound inhibits the reaction [Aspirin affects regulation of mitochondrial membrane potential], in Stomach, Epithelial Cells, Cell Line (PMID 22653900)
- the compound inhibits the reaction [Aspirin affects regulation of mitochondrial membrane potential], in Intestines, Epithelial Cells, Cell Line (PMID 22653900)
- the compound inhibits the reaction [Diclofenac affects regulation of mitochondrial membrane potential], in Stomach, Epithelial Cells, Cell Line (PMID 22653900)
- the compound inhibits the reaction [Diclofenac affects regulation of mitochondrial membrane potential], in Intestines, Epithelial Cells, Cell Line (PMID 22653900)
- the compound inhibits the reaction [Indomethacin affects regulation of mitochondrial membrane potential], in Stomach, Epithelial Cells, Cell Line (PMID 22653900)
- the compound inhibits the reaction [Indomethacin affects regulation of mitochondrial membrane potential], in Intestines, Epithelial Cells, Cell Line (PMID 22653900)
- the compound inhibits the reaction [Indomethacin results in increased superoxide anion generation], in Stomach, Epithelial Cells, Cell Line (PMID 22653900)

Compound: rebamipide (MeSH C052785)
